One subsystem of iS_1188, a genome-scale metabolic model of Shigella flexneri 2a str. 2457T: 1 reaction.

reaction | equation | compartment | EC | gene rule | PMID
Urocanase | H2O + Urocanate → 4-Imidazolone-5-propanoate | cytosol | 4.2.1.49 | - | - Closed in the default model.

Subsystem: Histidine metabolism